Candidate Homo sapiens genes, from OCR of the figure and alias matching: AGO2

Caption: Schematic depiction of the antiviral RNA silencing pathway with differentially expressed genes and their mRNA fold change based on RNA-sequencing (RNA-seq) analysis are shown. DCL2, DICER-LIKE 2; AGO2, ARGONAUTE 2; AGO7, ARGONAUTE 7; RDR1, RNA-DEPENDENT RNA POLYMERASE 1; SDE3, SILENCING DEFECTIVE 3; RISC, RNA-induced silencing complex.
Paper: Global Transcriptomic Analysis Reveals Insights into the Response of ‘Etrog’ Citron (Citrus medica L.) to Citrus Exocortis Viroid Infection. Yafei Wang, et al. Viruses. 2019 May;11(5):453. PMC6563217, F4
Pathway figure: Schematic depiction of the antiviral RNA silencing pathway with differentially expressed genes and their mRNA fold change based on RNA-sequencing (RNA-seq) analysis are shown
